EC 2.4.3.1: beta-galactoside alpha-(2,6)-sialyltransferase (BRENDA) (part 2 of 6)
kcat/KM in Rattus norvegicus: 0.031 mM-1 s-1 for 5-(5-dimethylaminonaphthalene-1-sulfonyl-2-(2-aminoethoxy))ethyl beta-lactose [Ogata 2009]; 1.23 mM-1 s-1 for 5-(5-dimethylaminonaphthalene-1-sulfonyl-2-(2-aminoethoxy))ethyl beta-N-acetyllactosamine [Ogata 2009]; 0.01 mM-1 s-1 for beta-D-galactosyl-(1->4)-N-acetyl-beta-D-glucosamine (mutant enzyme D271A, at pH 6.5 and 37°C) [Meng 2013]; 0.02 mM-1 s-1 for beta-D-galactosyl-(1->4)-N-acetyl-beta-D-glucosamine (mutant enzyme Y272A, at pH 6.5 and 37°C) [Meng 2013]; 0.05 mM-1 s-1 for beta-D-galactosyl-(1->4)-N-acetyl-beta-D-glucosamine (mutant enzyme Q232A, at pH 6.5 and 37°C) [Meng 2013]; 0.13 mM-1 s-1 for CMP-N-acetylneuraminate (mutant enzyme D271A, at pH 6.5 and 37°C) [Meng 2013]; 0.17 mM-1 s-1 for beta-D-galactosyl-(1->4)-N-acetyl-beta-D-glucosamine (mutant enzyme Y119F, at pH 6.5 and 37°C) [Meng 2013]; 0.23 mM-1 s-1 for CMP-N-acetylneuraminate (mutant enzyme Y272A, at pH 6.5 and 37°C) [Meng 2013]; 0.25 mM-1 s-1 for beta-D-galactosyl-(1->4)-N-acetyl-beta-D-glucosamine (recombinant wild type enzyme from HEK-293 cells, at pH 6.5 and 37°C) [Meng 2013]; 0.36 mM-1 s-1 for beta-D-galactosyl-(1->4)-N-acetyl-beta-D-glucosamine (mutant enzyme K355A, at pH 6.5 and 37°C) [Meng 2013]; 0.36 mM-1 s-1 for beta-D-galactosyl-(1->4)-N-acetyl-beta-D-glucosamine (mutant enzyme Q354A, at pH 6.5 and 37°C) [Meng 2013]; 0.37 mM-1 s-1 for beta-D-galactosyl-(1->4)-N-acetyl-beta-D-glucosamine (recombinant wild type enzyme from 293-F cells, at pH 6.5 and 37°C) [Meng 2013]; 0.44 mM-1 s-1 for beta-D-galactosyl-(1->4)-N-acetyl-beta-D-glucosamine (mutant enzyme F208A, at pH 6.5 and 37°C) [Meng 2013]; 0.47 mM-1 s-1 for CMP-N-acetylneuraminate (mutant enzyme F208A, at pH 6.5 and 37°C) [Meng 2013]; 4.17 mM-1 s-1 for CMP-N-acetylneuraminate (mutant enzyme Q354A, at pH 6.5 and 37°C) [Meng 2013]; 5 mM-1 s-1 for CMP-N-acetylneuraminate (mutant enzyme Y119F, at pH 6.5 and 37°C) [Meng 2013]; 5.27 mM-1 s-1 for CMP-N-acetylneuraminate (recombinant wild type enzyme from HEK-293 cells, at pH 6.5 and 37°C) [Meng 2013]; 6.45 mM-1 s-1 for CMP-N-acetylneuraminate (recombinant wild type enzyme from 293-F cells, at pH 6.5 and 37°C) [Meng 2013]; 7.3 mM-1 s-1 for CMP-N-acetylneuraminate (mutant enzyme K355A, at pH 6.5 and 37°C) [Meng 2013]
Specific activity in Rattus norvegicus: kinetics [Gross 1989]; 0.00083 µmol/min/mg (partially purified enzyme) [Hickman 1970]; 8.2 µmol/min/mg (purified enzyme) [Weinstein 1982b]; 0.00000022 µmol/min/mg (hepatocyte) [Jain 1993]; activity of stimulated and unstimulated enzyme with different substrates [Nagpurkar 1996]; 0.016 µmol/min/mg (crude enzyme) [Ogata 2009]; 2.6 µmol/min/mg (159fold purified enzyme) [Ogata 2009]
Function in Rattus norvegicus: physiological function (recombinant ST6Gal1 can be used as a key enzyme for the synthesis of an artificial sialoglycopolymer for potentially blocking influenza virus infection) [Ogata 2009]
Expression in Rattus norvegicus: up-regulated (level of plasma ST6Gal I is increased in two different types of liver injury models: in zone 1 hepatocyte-injured rats, the level of plasma ST6Gal I is increased together with acute phase reactions. Meanwhile, in zone 3 hepatocyte-injured rats, ST6Gal I secretion is most likely triggered by oxidative stress) [Kitazume 2009]
Localisation in Rattus norvegicus: membrane [Hickman 1970, Weinstein 1982a, Weinstein 1982b, Bernacki 1975, Fast 1993, Nagpurkar 1996]; microsome [Hickman 1970, Bernacki 1975, Nagpurkar 1996]; Golgi apparatus [Weinstein 1982a, Weinstein 1982b, Nagpurkar 1996]; Golgi apparatus (membrane-bound at the luminal side, trans compartment) [Fast 1993]; Golgi trans face [Fast 1993]; enzyme is not catalytically active in the endoplasmic reticulum and only achieves full activity when it locates itself to the trans compartment of the Golgi system [Fast 1993]; endoplasmic reticulum [Chen 2003]; endoplasmic reticulum (isoform Stcys is found in both the endoplasmic reticulum and in Golgi) [Chen 2003]; Golgi vesicle (in medial-trans regions. Isoform Stcys is found in both the endoplasmic reticulum and in Golgi) [Chen 2003]; Golgi vesicle (in medial-trans regions. Isoform STtyr is restricted to Golgi in most cells) [Chen 2003]; Golgi apparatus (the STtyr isoform is transiently localized in the Golgi and is ultimately cleaved and secreted, whereas the STcys isoform is stably localized in the Golgi and is not cleaved and secreted. Cytosolic tail and transmembrane region of the ST6Gal I both play roles in Golgi localization) [Fenteany 2005]; Golgi membrane (the enzyme is a Golgi type II transmembrane glycosyltransferase) [Harduin-Lepers 2005]
Source tissue in Rattus norvegicus: liver [Gross 1989, Hickman 1970, Weinstein 1982a, Weinstein 1982b, Bernacki 1975, Fast 1993, Jain 1993, Van Dorst 1996, Nagpurkar 1996, Nakamura 1997, Dufner 2000, Gross 1995, Kim 2003, Galan 2003, Galan 2004, Kajihara 2007]; hepatocyte [Jain 1993]; hepatoma ascites cell line (cultured cells isolated from the tumor behave as normal hepatocytes) [Jain 1993]; hepatoma ascites cell line (no enzyme activity in Zaidela ascitic hepatoma, but 3.6fold reduced mRNA content of a larger transcript size compared to normal liver cells) [Jain 1993]; jejunum [Nagpurkar 1996]; commercial preparation [Nakamura 1997, Kim 2003]; blood plasma [Kitazume 2009]
Post-translational modification in Rattus norvegicus: glycoprotein (contains at least 2 N-linked carbohydate chains of the complex type) [Fast 1993]; glycoprotein (catalytic activity of the enzyme depends on the presence of oligosaccharide chains) [Fast 1993]; deglycosylation of the enzyme is much more efficient in presence of methanol or ethanol [Fast 1993]
Variants in Rattus norvegicus: D219A (site-directed mutagenesis, mutant of the conserved sialyl-motif contained by all members of the sialyltransferase family, 10.8fold increased Km for CMP-NeuAc, only slightly altered Km for the acceptor substrate) [Datta 1995]; G221A (site-directed mutagenesis, mutant of the conserved sialyl-motif contained by all members of the sialyltransferase family, 1.6fold increased Km for CMP-NeuAc, only slightly altered Km for the acceptor substrate) [Datta 1995]; K223A (site-directed mutagenesis, mutant of the conserved sialyl-motif contained by all members of the sialyltransferase family, 6.6fold increased Km for CMP-NeuAc, only slightly altered Km for the acceptor substrate) [Datta 1995]; L190A (site-directed mutagenesis, mutant of the conserved sialyl-motif contained by all members of the sialyltransferase family, 11.9fold increased Km for CMP-NeuAc, only slightly altered Km for the acceptor substrate) [Datta 1995]; T224A (site-directed mutagenesis, mutant of the conserved sialyl-motif contained by all members of the sialyltransferase family, 1.3fold increased Km for CMP-NeuAc, only slightly altered Km for the acceptor substrate) [Datta 1995]; T225A (site-directed mutagenesis, mutant of the conserved sialyl-motif contained by all members of the sialyltransferase family, 3.2fold increased Km for CMP-NeuAc, only slightly altered Km for the acceptor substrate) [Datta 1995]; V184A (site-directed mutagenesis, mutant of the conserved sialyl-motif contained by all members of the sialyltransferase family, 6.8fold increased Km for CMP-NeuAc, only slightly altered Km for the acceptor substrate) [Datta 1995]; V220A (site-directed mutagenesis, mutant of the conserved sialyl-motif contained by all members of the sialyltransferase family, 6.0fold increased Km for CMP-NeuAc, only slightly altered Km for the acceptor substrate) [Datta 1995]; C350A/C361A (inactive) [Meng 2013]; D271A (the mutant shows strongly reduced activity compared to the wild type enzyme) [Meng 2013]; F208A (the mutant shows strongly reduced activity compared to the wild type enzyme) [Meng 2013]; H367A (inactive) [Meng 2013]; K355A (the mutant shows increased activity compared to the wild type enzyme) [Meng 2013]; N230A (inactive) [Meng 2013]; Q232A (the mutant shows strongly reduced activity compared to the wild type enzyme) [Meng 2013]; Q354A (the mutant shows reduced activity compared to the wild type enzyme) [Meng 2013]; Y119F (the mutant shows reduced activity compared to the wild type enzyme) [Meng 2013]
Variants in Rattus norvegicus: Y272A (the mutant shows strongly reduced activity compared to the wild type enzyme) [Meng 2013]; Y366A (inactive) [Meng 2013]
Subunits in Rattus norvegicus: monomer (1 * 40500, SDS-PAGE under reducing conditions) [Weinstein 1982b]; oligomer (STcys oligomerization is a secondary event resulting from its concentration in the Golgi via mechanisms independently mediated by its cytosolic tail and transmembrane region) [Fenteany 2005]; the enzymes contain four conserved peptide motifs: L/large, S/small, motif III, and motif VS/very small [Harduin-Lepers 2005]; monomer (1 * 40000, SDS-PAGE) [Ogata 2009]
Molecular weight in Rattus norvegicus: 40500 Da (1 * 40500, SDS-PAGE under reducing conditions) [Weinstein 1982b]; 40000 Da (1 * 40000, SDS-PAGE) [Ogata 2009]
pH optimum in Rattus norvegicus: 6-6.5 (2-(N-morpholino)ethane sulfonic acid buffer) [Hickman 1970]; 7.5 (Tris-HCl buffer) [Hickman 1970]; 6.5 (assay at) [Van Dorst 1996, Kim 2003]; 6 (assay at) [Datta 1995]; 6.8 (assay at) [Nagpurkar 1996]; 6 (purified enzyme) [Ogata 2009]
pH range in Rattus norvegicus: 5-9.7 (about 65% of maximal activity at pH 5 and about half-maximal activity at pH 9.7) [Hickman 1970]
Temperature optimum in Rattus norvegicus: 37 °C (assay at) [Gross 1989, Hickman 1970, Weinstein 1982a, Weinstein 1982b, Van Dorst 1996, Datta 1995, Nagpurkar 1996, Kim 2003]; 37 °C (purified enzyme) [Ogata 2009]
pI in Rattus norvegicus: 6.3 (isoelectric focusing) [Ogata 2009]
pH stability in Rattus norvegicus: 5.3 (and below, storage stability decreases with t1/2: about 3 months) [Weinstein 1982b]; 6 (full stability for at least 1 year) [Weinstein 1982b]; 5-9 (purified enzyme is relatively stable over a wide range of pH) [Ogata 2009]
Thermal stability in Rattus norvegicus: 67 °C (30 s, 90% loss of activity) [Weinstein 1982a]; 20 °C (purified enzyme is stable below 20°C but is rapidly inactivated at temperatures above 20°C) [Ogata 2009]
Stability in Rattus norvegicus: high NaCl concentrations stabilize during storage [Weinstein 1982b]
Storage in Rattus norvegicus: 3°C, microsomal fraction, 2 weeks [Hickman 1970]; -20°C, in 50% glycerol, 35 mM cacodylate, pH 6, 0.45 M NaCl, 0.08% Triton CF-54, at least 1 year [Weinstein 1982b]
Organic solvents in Rattus norvegicus: Methanol (stable at 10%, 37°C) [Fast 1993]
Crystal structure in Rattus norvegicus: microbatch method, using 100 mM Tris, pH 9, 40% (w/v) PEG 1000, and 100 mM lithium bromide [Meng 2013]
Cloning in Rattus norvegicus: enzyme expression analysis in Zaidela ascitic hepatoma cell lines and normal liver cells [Jain 1993]; expression of wild-type and mutants in COS-1 cells [Datta 1995]; isoform STcys expressed in CHO cells or in HeLa cells [Chen 2003]; isoform STtyr expressed in CHO cells or in HeLa cells [Chen 2003]; expression of the ST6Gal I enzyme in a galectin-1-sensitive murine T cell line [Amano 2003]; expression in COS cells [Fenteany 2005]; DNA and amino acid sequence analysis, detailed phylogenetic analysis of the ST6GalNAc family and the four subfamilies, sialyltransferases show a common genetic origin, by successive duplications of an ancestral gene, followed by divergent evolution, overview [Harduin-Lepers 2005]; ST6Gal1 cloned as N-terminal His-, Strep- and FLAG-tagged fusion proteins. FLAG-tagged recombinant ST6Gal1 expressed in fifth instar silkworm larval hemolymph using recombinant both cysteine protease- and chitinase-deficient Bombyx mori nucleopolyhedrovirus (BmNPV-CP--Chi-) bacmid [Ogata 2009]; a CHO clone displaying a high rat alpha2,6-ST activity co-transfected with dicistronic mRNA expression vectors pEDdc-alpha-hTSH and pEAdc-beta-hTSH in a ratio of 1:5 [Damiani 2009]; expressed in HEK-293 and 293-F cells [Meng 2013]
Purification in Rattus norvegicus: partial [Hickman 1970, Nagpurkar 1996]; CDP-hexanolamine-agarose affinity chromatography [Weinstein 1982b]; further purification of commercial rat liver enzyme [Nakamura 1997]; isoform STcys [Chen 2003]; isoform STtyr [Chen 2003]; FLAG-tagged recombinant ST6Gal1 purified by precipitation with ammonium sulphate followed by affinity chromatography, with a recovery yield of 64%, 159fold [Ogata 2009]; Ni-NTA column chromatography and Superdex-75 gel filtration [Meng 2013]
Application in Rattus norvegicus: synthesis (enzyme can be exploited as biocatalyst in the synthesis of interesting non-natural compounds, especially in view of chemical, regiospecific sialylation, chemo-enzymatic synthesis of modified carbohydrate ligands, and their suitability as probes for studying molecular recognition phenomena) [Van Dorst 1996]
Names used in Rattus norvegicus: Galbeta1,4-GlcNAc alpha2,6 sialyltransferase [Weinstein 1982a, Fast 1993]; R-2,6-sialyltransferase [Galan 2003]; alpha-2,6-sialyltransferase [Galan 2004, Liu 2007, Liu 2009]; alpha 2,6-sialyltransferase [Chen 2003]; ST6Gal I [Chen 2003, Amano 2003, Fenteany 2005, Liu 2007, Kitazume 2009]; alpha2,6-sialyltransferase ST6Gal I [Fenteany 2005]; ST6Gal I-IV subfamilies of the sialyltransferase family ST6Gal [Harduin-Lepers 2005]; ST6Gal [Harduin-Lepers 2005]; 6STase [Kajihara 2007]; alpha-(2->6)-sialyltransferase [Kajihara 2007]; ST6Gal-I [Liu 2009]; alpha2,6-sialyltransferase [Ogata 2009, Damiani 2009, Meng 2013]; ST6Gal1 [Ogata 2009, Meng 2013]; beta-galactoside alpha2,6-sialyltransferase [Kitazume 2009]; alpha2,6-ST [Damiani 2009]

Protein in Homo sapiens: studied in [Nemansky 1992, Bauvois 1984, Bartholomew 1973, Scudder 1981, Van Dorst 1996, Nakamura 1997, Gross 1995, Legaigneur 2001, Kim 2003, Choi 2007, Sugimoto 2007, Gong 2007, Ding 2009, Kajiura 2011, Tanaka 2010, Ribitsch 2014, Lu 2015, Zhou 2019, Lalonde 2020, Huang 2020, Chen 2021]; ST6GAL1 (P15907), ST6GAL2 (Q96JF0) (ST6GAL1 (P15907): ST6GAL1; ST6GAL2 (Q96JF0): ST6GAL2) [Harduin-Lepers 2005]; ST6GAL1 (P15907) [Kitazume 2009, Peanne 2011, Li 2011, Korekane 2010, Liu 2011, Kuhn 2013, Luley-Goedl 2016, Marx 2018, Han 2019, Venturi 2019, Janesch 2019, Garnham 2019, Hsieh 2017, Hassinen 2019, Montgomery 2017]
Natural substrates and products in Homo sapiens: CMP-N-acetylneuraminate + beta-D-galactosyl-1,4-N-acetyl-beta-D-glucosaminyl-R -> CMP + alpha-N-acetylneuraminyl-2,6-beta-D-galactosyl-1,4-N-acetyl-beta-D-glucosaminyl-R (final step in synthesis of serum-type glycoproteins) [Bartholomew 1973]; soluble ST6Gal I produced by BACE1 plays, at least in part, a role in the sialylation of soluble glycoproteins [Sugimoto 2007]; CMP-N-acetylneuraminate + tumor necrosis factor receptor 1 -> CMP + alpha2,6-sialyated tumor necrosis factor receptor 1 [Liu 2011]; CMP-N-acetylneuraminate + beta-D-galactosyl-1,4-N-acetyl-beta-D-glucosamine -> CMP + alpha-N-acetylneuraminyl-2,6-beta-D-galactosyl-1,4-N-acetyl-beta-D-glucosamine [Kajiura 2011]; CMP-N-acetylneuraminate + beta-D-galactosyl-(1->4)-N-acetyl-beta-D-glucosamine -> CMP + alpha-N-acetylneuraminyl-(2->6)-beta-D-galactosyl-(1->4)-N-acetyl-beta-D-glucosamine [Kuhn 2013, Luley-Goedl 2016, Ribitsch 2014, Lu 2015]; CMP-N-acetyl-beta-neuraminate + beta-D-galactosyl-R -> CMP + N-acetyl-alpha-neuraminyl-(2->6)-beta-D-galactosyl-R [Marx 2018, Han 2019, Hsieh 2017, Huang 2020, Chen 2021]; CMP-N-acetyl-beta-neuraminate + alpha-1-antitrypsin -> CMP + ? [Lalonde 2020]; CMP-N-acetylneuraminate + glycano-(1->3)-(N-acetyl-alpha-D-galactosaminyl)-glycoprotein -> CMP + glycano-[(2->6)-alpha-N-acetylneuraminyl]-(N-acetyl-D-galactosaminyl)-glycoprotein [Montgomery 2017]
Substrates and products in Homo sapiens: CMP-N-acetylneuraminate + beta-D-galactosyl-1,4-N-acetyl-beta-D-glucosaminyl-1,2-alpha-mannosyl-1,6-beta-mannosyl-1,4-N-acetylglucosamine -> CMP + alpha-N-acetylneuraminyl-2,6-beta-D-galactosyl-1,4-N-acetyl-beta-D-glucosaminyl-1,2-alpha-mannosyl-1,6-beta-mannosyl-1,4-N-acetylglucosamine [Nemansky 1992]; CMP-N-acetylneuraminate + beta-D-galactosyl-1,4-N-acetyl-beta-D-glucosaminyl-R -> CMP + alpha-N-acetylneuraminyl-2,6-beta-D-galactosyl-1,4-N-acetyl-beta-D-glucosaminyl-R (transfers sialic acid to terminal positions on N-linked glycans) [Nemansky 1992]; CMP-N-acetylneuraminate + beta-D-galactosyl-1,4-N-acetyl-beta-D-glucosaminyl-R -> CMP + alpha-N-acetylneuraminyl-2,6-beta-D-galactosyl-1,4-N-acetyl-beta-D-glucosaminyl-R (sialic acid is linked to C-6 of the galactose residue) [Nemansky 1992, Bauvois 1984, Bartholomew 1973, Scudder 1981, Van Dorst 1996, Nakamura 1997, Gross 1995, Legaigneur 2001, Kim 2003]; CMP-N-acetylneuraminate + 4-nitrophenyl-D-galactoside -> CMP + alpha-N-acetylneuraminyl-2,6-beta-D-galactosyl-(4-nitro)phenol [Bauvois 1984]; CMP-N-acetylneuraminate + asialo-orosomucoid -> CMP + orosomucoid (i.e. asialo-alpha1 acid glycoprotein) [Bauvois 1984, Bartholomew 1973, Scudder 1981, Nakamura 1997, Gross 1995, Legaigneur 2001]; CMP-N-acetylneuraminate + asialo-fetuin -> CMP + fetuin [Bartholomew 1973, Legaigneur 2001, Kim 2003]; CMP-N-acetylneuraminate + asialo-transferrin -> CMP + transferrin [Bartholomew 1973, Nakamura 1997, Legaigneur 2001]; CMP-N-acetylneuraminate + beta-D-galactosyl-1,4-N-acetyl-beta-D-glucosamine -> CMP + alpha-N-acetylneuraminyl-2,6-beta-D-galactosyl-1,4-N-acetyl-beta-D-glucosamine (i.e. N-acetyllactosamine) [Bartholomew 1973, Scudder 1981]; CMP-N-acetylneuraminate + beta-D-galactosyl-1,4-N-acetyl-beta-D-glucosamine -> CMP + alpha-N-acetylneuraminyl-2,6-beta-D-galactosyl-1,4-N-acetyl-beta-D-glucosamine (most active disaccharide substrate) [Bartholomew 1973]; CMP-N-acetylneuraminate + beta-D-galactosyl-1,4-N-acetyl-beta-D-glucosaminyl-R -> CMP + alpha-N-acetylneuraminyl-2,6-beta-D-galactosyl-1,4-N-acetyl-beta-D-glucosaminyl-R (acceptor substrate specificity) [Bartholomew 1973, Nakamura 1997, Legaigneur 2001]; CMP-N-acetylneuraminate + beta-D-galactosyl-1,4-N-acetyl-beta-D-glucosaminyl-R -> CMP + alpha-N-acetylneuraminyl-2,6-beta-D-galactosyl-1,4-N-acetyl-beta-D-glucosaminyl-R (high molecular weight substrates are more efficient acceptors than low molecular weight substrates) [Bartholomew 1973, Scudder 1981]
Substrates and products in Homo sapiens: CMP-N-acetylneuraminate + lactose -> CMP + 6'-sialyllactose [Bartholomew 1973]; CMP-N-acetylneuraminate + asialo-fetuin -> CMP + fetuin (best substrate) [Scudder 1981]; CMP-N-acetylneuraminate + asialo-orosomucoid -> CMP + orosomucoid (about half as effective as asialofetuin) [Scudder 1981]; CMP-N-acetylneuraminate + beta-D-galactosyl-1,4-N-acetyl-beta-D-glucosamine -> CMP + alpha-N-acetylneuraminyl-2,6-beta-D-galactosyl-1,4-N-acetyl-beta-D-glucosamine (poor substrate) [Scudder 1981]; CMP-N-acetylneuraminate + fetuin -> ? (about 30% as effective as asialofetuin) [Scudder 1981]; no activity with N-acetyl-D-galactosamine or N-acetyl-D-glucosamine, and asialo-agalacto-fetuin, and galactose [Scudder 1981]; CMP-N-acetylneuraminate + beta-D-galactosyl-1,4-N-acetyl-beta-D-glucosaminyl-R -> CMP + alpha-N-acetylneuraminyl-2,6-beta-D-galactosyl-1,4-N-acetyl-beta-D-glucosaminyl-R (substrate specificity for several synthetic trisaccharides) [Van Dorst 1996]; CMP-N-acetylneuraminate + pyridylamino-lactose -> CMP + alpha-N-acetylneuraminyl-2,6-beta-D-galactosyl-1,4-beta-D-glucosyl-pyridylaminoside (recombinant enzyme) [Nakamura 1997]; CMP-N-acetylneuraminate + pyridylamino-N-acetyllactosamine -> ? [Nakamura 1997]; CMP-N-alpha-neuraminate + ganglioside nLc4Cer -> ? [Nakamura 1997]; CMP-N-alpha-neuraminate + ganglioside nLc6Cer -> ? [Nakamura 1997]; CMP-N-alpha-neuraminate + pyridylaminated ganglioside nLc4Cer -> ? [Nakamura 1997]; no activity with Lc4Cer and Lc3Cer [Nakamura 1997]; CMP-N-acetylneuraminate + beta-D-galactosyl-1,4-N-acetyl-beta-D-glucosaminyl-R -> CMP + alpha-N-acetylneuraminyl-2,6-beta-D-galactosyl-1,4-N-acetyl-beta-D-glucosaminyl-R (CMP-N-acetylneuraminate analogues can serve as donor substrates, i.e. formyl-, trifluoroacetyl-, benzyloxycarbonyl-, and amino acetyl-N-neuraminates) [Gross 1995]; CMP-N-aminoacetylneuraminate + asialo-alpha1-acid glycoprotein -> ? [Gross 1995]; CMP-N-formylneuraminate + asialo-alpha1-acid glycoprotein -> ? [Gross 1995]; the catalytic domain can proceed with sialic acid transfer with increased efficiency until 80 amino acid are deleted [Legaigneur 2001]; the enzyme catalyzes alpha-2,6-sialylation of galactose on glycoproteins [Li 2011]; CMP-N-acetylneuraminate + pyridylamine-type 2H -> CMP + alpha2,6-sialylated blood group type 2H antigen (2% activity compared to pyridylaminyl-lacto-N-neotetraose) [Korekane 2010]; CMP-N-acetylneuraminate + pyridylaminyl-lacto-N-neotetraose -> CMP + ? (100% activity) [Korekane 2010]
Substrates and products in Homo sapiens: the enzyme cannot transfer a N-acetylneuraminate residue to pyridylaminyl-LNFP I, a type 1 chain derivative of the blood group H antigen [Korekane 2010]; CMP-N-acetylneuraminate + Galbeta(1->4)GlcNAcbeta(1->2)Manalpha(1->6)[Galbeta(1->4)GlcNAcbeta(1>2)Manalpha(1->3)]Manbeta(1->4)GlcNAcbeta(1->4)GlcNAc-pyridylamine -> CMP + NeuAcalpha(2->6)Galbeta(1->4)GlcNAcbeta(1->2)Manalpha(1->6)[Galbeta(1->4)GlcNAcbeta(1>2)Manalpha(1->3)]Manbeta(1->4)GlcNAcbeta(1->4)GlcNAc-pyridylamine [Kajiura 2011]; CMP-N-acetylneuraminate + Galbeta(1->4)GlcNAcbeta(1->3)Galbeta(1->4)Glcbeta(1<->1)ceramide -> CMP + NeuAcalpha(2->6)Galbeta(1->4)GlcNAcbeta(1->3)Galbeta(1->4)Glcbeta(1<->1)ceramide [Tanaka 2010]; CMP-9-fluoresceinyl-N-acetylneuraminate + asialofetuin -> ? [Kuhn 2013]; CMP-N-acetylneuraminate + 6'-sialyl-N-acetyl-D-lactosamine -> ? [Luley-Goedl 2016]; CMP-N-acetylneuraminate + asialofetuin -> ? [Ribitsch 2014]; CMP-N-acetylneuraminate + lactosamine -> ? [Ribitsch 2014]; no activity with 6'-sialyllactosamine [Ribitsch 2014]; CMP-N-acetyl-beta-neuraminate + intercellular adhesion molecule-1 -> CMP + ? (the enzyme can increase the stability of intercellular adhesion molecule-1 through sialylation) [Zhou 2019]; CMP-N-acetyl-beta-neuraminate + asialo-alpha-1-antitrypsin -> CMP + ? [Janesch 2019]; CMP-N-acetyl-beta-neuraminate + asialofetuin -> CMP + ? [Janesch 2019]; CMP-N-acetyl-beta-neuraminate + human butyrylcholinesterase -> CMP + ? [Janesch 2019]; CMP-N-acetyl-beta-neuraminate + N-acetyl-D-lactosamine -> ? [Janesch 2019]; CMP-N-acetyl-beta-neuraminate + recombinant alpha-1-antitrypsin -> CMP + ? [Garnham 2019, Montgomery 2017]; CMP-N-acetyl-beta-neuraminate + desialylated fetuin -> CMP + ? [Hassinen 2019]
Metals and ions in Homo sapiens: MgCl2 (no stimulation) [Bartholomew 1973]; no metal ion requirement [Bartholomew 1973]
Activators (+) in Homo sapiens: Triton X-100 (activation) [Scudder 1981]; Triton X-100 [Van Dorst 1996]; Triton CF-54/Tween 80 [Nakamura 1997]; the enzyme is induced by phorbol 12-myristate 13-acetate via a PKC/ERK/CREB-dependent pathway in K562 human leukemia cells, the induction is inhibited by GΓΆ6976, a specific inhibitor of PKC, and U0126, an inhibitor of the extracellular signal-regulated kinase, but not by wortmannin, overview [Choi 2007]

References:
[Gross 1989] Gross, H.J.; Rose, U.; Krause, J.M.; Paulson, J.C.; Schmid, K.; Feeney, R.E.; Brossmer, R. Transfer of synthetic sialic acid analogues to N- and O-linked glycoprotein glycans using four different mammalian sialyltransferases (1989), Biochemistry, 28, 7386-7392.
[Nemansky 1992] Nemansky, M.; Schiphorst, W.E.C.M.; Koeleman, C.A.M.; Van den Eijnden, D.H. Human liver and human placenta both contain CMP-NeuAc:Gal beta 1-->4GlcNAc-R alpha 2-->3- as well as alpha 2-->6-sialyltransferase activity (1992), FEBS Lett., 312, 31-36.
[Bauvois 1984] Bauvois, B.; Montreuil, J.; Verbert, A. Characterization of a sialyl alpha 2-3 transferase and a sialyl alpha 2-6 transferase from human platelets occurring in the sialylation of the N-glycosylproteins (1984), Biochim. Biophys. Acta, 788, 234-240.
[Hickman 1970] Hickman, J.; Ashwell, G.; Morell, A.G.; Van den Hamer, C.J.A.; Scheinberg, I.H. Physical and chemical studies on ceruloplasmin. 8. Preparation of N-acetylneuraminic acid-1-14C-labeled ceruloplasmin (1970), J. Biol. Chem., 245, 759-766.
[Weinstein 1982a] Weinstein, J.; de Souza-e-Silva, U.; Paulson, J.C. Sialylation of glycoprotein oligosaccharides N-linked to asparagine. Enzymatic characterization of a Gal beta 1-3(4)GlcNAc alpha 2-3 sialyltransferase and a Gal beta 1-4GlcNAc alpha 2-6 sialyltransferase from rat liver (1982), J. Biol. Chem., 257, 13845-13853.
[Weinstein 1982b] Weinstein, J.; de Souza-e-Silva, U.; Paulson, J.C. Purification of a Gal beta 1-4GlcNAc alpha 2-6 sialyltransferase and a Gal beta 1-3(4)GlcNAc alpha 2-3 sialyltransferase to homogeneity from rat liver (1982), J. Biol. Chem., 257, 13835-13844.
[Bernacki 1975] Bernacki, R.J.; Gurtoo, H.L. Differential inhibition of rat liver sialyltransferase(s) by various aflatoxins and their metabolites (1975), Res. Commun. Chem. Pathol. Pharmacol., 10, 681-692.
[Bartholomew 1973] Bartholomew, B.A.; Jourdian, G.W.; Roseman, S. The sialic acids. XV. Transfer of sialic acid to glycoproteins by a sialyltransferase from colostrum (1973), J. Biol. Chem., 248, 5751-5762.
[Scudder 1981] Scudder, P.R.; Chantler, E.N. Glycosyltransferases of the human cervical epithelium. II. Characterization of a CMP-N-acetylneuraminate: galactosyl-glycoprotein sialyltransferase (1981), Biochim. Biophys. Acta, 660, 136-141.
[Fast 1993] Fast, D.G.; Jamieson, J.C.; McCaffrey, G. The role of the carbohydrate chains of Gal beta-1,4-GlcNAc alpha 2,6-sialyltransferase for enzyme activity (1993), Biochim. Biophys. Acta, 1202, 325-330.
[Jain 1993] Jain, N.; Sudhakar, C.; Das, M.R. Regulation of expression of beta-galactoside alpha 2,6-sialyltransferase in a rat tumor, Zajdela ascitic hepatoma (1993), FEBS Lett., 317, 147-151.
[Van Dorst 1996] Van Dorst, J.A.L.M.; Tikkanen, J.M.; Krezdorn, C.H.; Streiff, M.B.; Berger, E.G.; Van Kuik, J.A.; Kamerling, J.P.; Vliegenthart, J.F.G. Exploring the substrate specificities of alpha-2,6- and alpha-2,3-sialyltransferases using synthetic acceptor analogs (1996), Eur. J. Biochem., 242, 674-681.
[Datta 1995] Datta, A.K.; Paulson, J.C. The sialyltransferase 'sialylmotif' participates in binding the donor substrate CMP-NeuAc (1995), J. Biol. Chem., 270, 1497-1500.
[Nagpurkar 1996] Nagpurkar, A.; Hunt, D.; Mookerjea, S. Specific stimulation of alpha 2-6 sialyltransferase activity by a novel cytosolic factor from rat colon (1996), Int. J. Biochem. Cell Biol., 28, 1337-1348.
[Nakamura 1997] Nakamura, M.; Tsunoda, A.; Yanagisawa, K.; Furukawa, Y.; Kikuchi, J.; Iwase, S.; Sakai, T.; Larson, G.; Saito, M. CMP-NeuAc:Galbeta1->4GlcNAc alpha2->6sialyltransferase catalyzes NeuAc transfer to glycolipids (1997), J. Lipid Res., 38, 1795-1806.
[Dufner 2000] Dufner, G.; Schworer, R.; Muller, B.; Schmidt, R.R. Base- and sugar-modified cytidine monophosphate N-acetylneuraminic acid (CMP-Neu5Ac) analogues - synthesis and studies with alpha(2-6)-sialyltransferase from rat liver (2000), Eur. J. Org. Chem., 8, 1467-1482.
[Gross 1995] Gross, H.J.; Brossmer, R. Enzymic transfer of sialic acids modified at C-5 employing four different sialyltransferases (1995), Glycoconjugate J., 12, 739-746.
[Legaigneur 2001] Legaigneur, P.; Breton, C.; El Battari, A.; Guillemot, J.C.; Auge, C.; Malissard, M.; Berger, E.G.; Ronin, C. Exploring the acceptor substrate recognition of the human beta-galactoside alpha 2,6-sialyltransferase (2001), J. Biol. Chem., 276, 21608-21617.
[Kim 2003] Kim, H.G.; Yang, S.M.; Lee, Y.C.; Do, S.I.; Chung, I.S.; Yang, J.M. High-level expression of human glycosyltransferases in insect cells as biochemically active form (2003), Biochem. Biophys. Res. Commun., 305, 488-493.
[Galan 2003] Galan, M.C.; Venot, A.P.; Boons, G.J. Glycosyltransferase activity can be modulated by small conformational changes of acceptor substrates (2003), Biochemistry, 42, 8522-8529.
[Galan 2004] Galan, M.C.; Dodson, C.S.; Venot, A.P.; Boons, G.J. Glycosyltransferase activity can be selectively modulated by chemical modifications of acceptor substrates (2004), Bioorg. Med. Chem. Lett., 14, 2205-2208.
[Chen 2003] Chen, T.L.; Chen, C.; Bergeron, N.Q.; Close, B.E.; Bohrer, T.J.; Vertel, B.M.; Colley, K.J. The two rat alpha 2,6-sialyltransferase (ST6Gal I) isoforms: evaluation of catalytic activity and intra-Golgi localization (2003), Glycobiology, 13, 109-117.
[Amano 2003] Amano, M.; Galvan, M.; He, J.; Baum, L.G. The ST6Gal I sialyltransferase selectively modifies N-glycans on CD45 to negatively regulate galectin-1-induced CD45 clustering, phosphatase modulation, and T cell death (2003), J. Biol. Chem., 278, 7469-7475.
[Fenteany 2005] Fenteany, F.H.; Colley, K.J. Multiple signals are required for alpha2,6-sialyltransferase (ST6Gal I) oligomerization and Golgi localization (2005), J. Biol. Chem., 280, 5423-5429.
[Harduin-Lepers 2005] Harduin-Lepers, A.; Mollicone, R.; Delannoy, P.; Oriol, R. The animal sialyltransferases and sialyltransferase-related genes: a phylogenetic approach (2005), Glycobiology, 15, 805-817.
[Choi 2007] Choi, H.J.; Park, Y.G.; Kim, C.H. Lactosylceramide alpha2,3-sialyltransferase is induced via a PKC/ERK/CREB-dependent pathway in K562 human leukemia cells (2007), Mol. Cell, 23, 138-144.
[Kajihara 2007] Kajihara, Y.; Kamitani, T.; Sato, R.; Kamei, N.; Miyazaki, T.; Okamoto, R.; Sakakibara, T.; Tsuji, T.; Yamamoto, T. Synthesis of CMP-9-modified-sialic acids as donor substrate analogues for mammalian and bacterial sialyltransferases (2007), Carbohydr. Res., 342, 1680-1688.
[Liu 2007] Liu, S.; Venot, A.; Meng, L.; Tian, F.; Moremen, K.W.; Boons, G.; Prestegard, J.H. Spin-labeled analogs of CMP-NeuAc as NMR probes of the alpha -2,6-sialyltransferase ST6Gal I (2007), Chem. Biol., 14, 409-418.
[Sugimoto 2007] Sugimoto, I.; Futakawa, S.; Oka, R.; Ogawa, K.; Marth, J.D.; Miyoshi, E.; Taniguchi, N.; Hashimoto, Y.; Kitazume, S. beta-Galactoside alpha2,6-sialyltransferase I cleavage by BACE1 enhances the sialylation of soluble glycoproteins. A novel regulatory mechanism for alpha2,6-sialylation (2007), J. Biol. Chem., 282, 34896-34903.
[Gong 2007] Gong, M.; Garige, M.; Hirsch, K.; Lakshman, M.R. Liver Galbeta 1,4GlcNAc alpha 2,6-sialyltransferase is down-regulated in human alcoholics: possible cause for the appearance of asialoconjugates (2007), Metab. Clin. Exp., 56, 1241-1247.
[Liu 2009] Liu, S.; Meng, L.; Moremen, K.W.; Prestegard, J.H. Nuclear magnetic resonance structural characterization of substrates bound to the alpha-2,6-sialyltransferase, ST6Gal-I (2009), Biochemistry, 48, 11211-11219.
[Ogata 2009] Ogata, M.; Nakajima, M.; Kato, T.; Obara, T.; Yagi, H.; Kato, K.; Usui, T.; Park, E.Y. Synthesis of sialoglycopolypeptide for potentially blocking influenza virus infection using a rat alpha2,6-sialyltransferase expressed in BmNPV bacmid-injected silkworm larvae (2009), BMC Biotechnol., 9, 54.
[Kitazume 2009] Kitazume, S.; Oka, R.; Ogawa, K.; Futakawa, S.; Hagiwara, Y.; Takikawa, H.; Kato, M.; Kasahara, A.; Miyoshi, E.; Taniguchi, N.; Hashimoto, Y. Molecular insights into beta-galactoside alpha2,6-sialyltransferase secretion in vivo (2009), Glycobiology, 19, 479-487.
[Damiani 2009] Damiani, R.; Oliveira, J.E.; Vorauer-Uhl, K.; Peroni, C.N.; Vianna, E.G.; Bartolini, P.; Ribela, M.T. Stable expression of a human-like sialylated recombinant thyrotropin in a Chinese hamster ovary cell line expressing alpha2,6-sialyltransferase (2009), Protein Expr. Purif., 67, 7-14.
[Ding 2009] Ding, J.X.; Xu, L.X.; Zhu, L.; Lv, J.C.; Zhao, M.H.; Zhang, H.; Wang, H.Y. Activity of alpha2,6-sialyltransferase and its gene expression in peripheral B lymphocytes in patients with IgA nephropathy (2009), Scand. J. Immunol., 69, 174-180.
[Peanne 2011] Peanne, R.; Legrand, D.; Duvet, S.; Mir, A.M.; Matthijs, G.; Rohrer, J.; Foulquier, F. Differential effects of lobe A and lobe B of the Conserved Oligomeric Golgi complex on the stability of (beta)1,4-galactosyltransferase 1 and (alpha)2,6-sialyltransferase 1 (2011), Glycobiology, 21, 864-876.
[Li 2011] Li, N.; Qi, Y.; Zhang, F.Y.; Yu, X.H.; Wu, Y.G.; Chen, Y.; Jiang, C.L.; Kong, W. Overexpression of alpha-2,6 sialyltransferase stimulates propagation of human influenza viruses in Vero cells (2011), Acta Virol., 55, 147-153.
[Korekane 2010] Korekane, H.; Matsumoto, A.; Ota, F.; Hasegawa, T.; Misonou, Y.; Shida, K.; Miyamoto, Y.; Taniguchi, N. Involvement of ST6Gal I in the biosynthesis of a unique human colon cancer biomarker candidate, alpha2,6-sialylated blood group type 2H (ST2H) antigen (2010), J. Biochem., 148, 359-370.
[Liu 2011] Liu, Z.; Swindall, A.F.; Kesterson, R.A.; Schoeb, T.R.; Bullard, D.C.; Bellis, S.L. ST6Gal-I regulates macrophage apoptosis via alpha2-6 sialylation of the TNFR1 death receptor (2011), J. Biol. Chem., 286, 39654-39662.
[Kajiura 2011] Kajiura, H.; Misaki, R.; Fujiyama, K.; Seki, T. Stable coexpression of two human sialylation enzymes in plant suspension-cultured tobacco cells (2011), J. Biosci. Bioeng., 111, 471-477.
[Tanaka 2010] Tanaka, K.; Mikami, M.; Aoki, D.; Kiguchi, K.; Ishiwata, I.; Iwamori, M. Expression of alpha2,6-sialic acid-containing and Lewis-active glycolipids in several types of human ovarian carcinomas (2010), Oncol. Lett., 1, 1061-1066.
[Kuhn 2013] Kuhn, B.; Benz, J.; Greif, M.; Engel, A.M.; Sobek, H.; Rudolph, M.G. The structure of human alpha-2,6-sialyltransferase reveals the binding mode of complex glycans (2013), Acta Crystallogr. Sect. D, 69, 1826-1838.
[Luley-Goedl 2016] Luley-Goedl, C.; Schmoelzer, K.; Thomann, M.; Malik, S.; Greif, M.; Ribitsch, D.; Jung, C.; Sobek, H.; Engel, A.; Mueller, R.; Schwab, H.; Nidetzky, B. Two N-terminally truncated variants of human beta-galactoside alpha2,6 sialyltransferase I with distinct properties for invitro protein glycosylation (2016), Glycobiology, 26, 1097-1106.
[Meng 2013] Meng, L.; Forouhar, F.; Thieker, D.; Gao, Z.; Ramiah, A.; Moniz, H.; Xiang, Y.; Seetharaman, J.; Milaninia, S.; Su, M.; Bridger, R.; Veillon, L.; Azadi, P.; Kornhaber, G.; Wells, L.; Montelione, G.T.; Woods, R.J.; Tong, L.; Moremen, K.W. Enzymatic basis for N-glycan sialylation: structure of rat alpha2,6-sialyltransferase (ST6GAL1) reveals conserved and unique features for glycan sialylation (2013), J. Biol. Chem., 288, 34680-34698.
[Ribitsch 2014] Ribitsch, D.; Zitzenbacher, S.; Augustin, P.; Schmoelzer, K.; Czabany, T.; Luley-Goedl, C.; Thomann, M.; Jung, C.; Sobek, H.; Mueller, R.; Nidetzky, B.; Schwab, H. High-quality production of human alpha-2,6-sialyltransferase in Pichia pastoris requires control over N-terminal truncations by host-inherent protease activities (2014), Microb. Cell Fact., 13, 138.
[Lu 2015] Lu, J.; Gu, J. Significance of beta-galactoside alpha2,6 sialyltranferase 1 in cancers (2015), Molecules, 20, 7509-7527.
[Marx 2018] Marx, N.; Gruenwald-Gruber, C.; Bydlinski, N.; Dhiman, H.; Ngoc Nguyen, L.; Klanert, G.; Borth, N. CRISPR-based targeted epigenetic editing enables gene expression modulation of the silenced beta-galactoside alpha-2,6-sialyltransferase 1 in CHO cells (2018), Biotechnol. J., 13, e1700217 .
[Zhou 2019] Zhou, L.; Zhang, S.; Zou, X.; Lu, J.; Yang, X.; Xu, Z.; Shan, A.; Jia, W.; Liu, F.; Yan, X.; Su, H.; Liang, T.; Zheng, M.; Zhang, Y.; Feng, B. The beta-galactoside alpha2,6-sialyltranferase 1 (ST6GAL1) inhibits the colorectal cancer metastasis by stabilizing intercellular adhesion molecule-1 via sialylation (2019), Cancer Manag. Res., 11, 6185-6199 .
[Han 2019] Han, Y.; Zhang, L.; Yu, X.; Wang, S.; Xu, C.; Yin, H.; Wang, S. Alginate oligosaccharide attenuates alpha2,6-sialylation modification to inhibit prostate cancer cell growth via the Hippo/YAP pathway (2019), Cell Death Dis., 10, 374 .
[Venturi 2019] Venturi, G.; Gomes Ferreira, I.; Pucci, M.; Ferracin, M.; Malagolini, N.; Chiricolo, M.; Dall'Olio, F. Impact of sialyltransferase ST6GAL1 overexpression on different colon cancer cell types (2019), Glycobiology, 29, 684-695 .
[Janesch 2019] Janesch, B.; Saxena, H.; Sim, L.; Wakarchuk, W.W. Comparison of alpha2,6-sialyltransferases for sialylation of therapeutic proteins (2019), Glycobiology, 29, 735-747 .
[Lalonde 2020] Lalonde, M.E.; Koyuturk, I.; Brochu, D.; Jabbour, J.; Gilbert, M.; Durocher, Y. Production of alpha2,6-sialylated and non-fucosylated recombinant alpha-1-antitrypsin in CHO cells (2020), J. Biotechnol., 307, 87-97 .
[Garnham 2019] Garnham, R.; Scott, E.; Livermore, K.; Munkley, J. ST6GAL1 A key player in cancer (2019), Oncol. Lett., 18, 983-989 .
[Hsieh 2017] Hsieh, C.C.; Shyr, Y.M.; Liao, W.Y.; Chen, T.H.; Wang, S.E.; Lu, P.C.; Lin, P.Y.; Chen, Y.B.; Mao, W.Y.; Han, H.Y.; Hsiao, M.; Yang, W.B.; Li, W.S.; Sher, Y.P.; Shen, C.N. Elevation of beta-galactoside alpha2,6-sialyltransferase 1 in a fructoseresponsive manner promotes pancreatic cancer metastasis (2017), Oncotarget, 8, 7691-7709 .
[Hassinen 2019] Hassinen, A.; Khoder-Agha, F.; Khosrowabadi, E.; Mennerich, D.; Harrus, D.; Noel, M.; Dimova, E.Y.; Glumoff, T.; Harduin-Lepers, A.; Kietzmann, T.; Kellokumpu, S. A Golgi-associated redox switch regulates catalytic activation and cooperative functioning of ST6Gal-I with B4GalT-I (2019), Redox Biol., 24, 101182 .
[Montgomery 2017] Montgomery, A.P.; Skropeta, D.; Yu, H. Transition state-based ST6Gal I inhibitors Mimicking the phosphodiester linkage with a triazole or carbamate through an enthalpy-entropy compensation (2017), Sci. Rep., 7, 14428 .
[Huang 2020] Huang, W.; Sun, L.; Wang, B.; Ma, Y.; Yao, D.; Han, W.; Wang, L. Ginsenosides, potent inhibitors of sialyltransferase (2020), Z. Naturforsch. C, 75, 41-49 .
[Chen 2021] Chen, X.; Wang, L.; Yu, X.; Wang, S.; Zhang, J. Caveolin-1 facilitates cell migration by upregulating nuclear receptor 4A2/retinoid X receptor alpha-mediated beta-galactoside alpha2,6-sialyltransferase I expression in human hepatocarcinoma cells (2021), Int. J. Biochem. Cell Biol., 137, 106027 .